PGAM1 (phosphoglycerate mutase 1 (brain))
Signalling relations curated in SPIKE. Organism: Homo sapiens.

- Upstream: MYC activates (+) PGAM1 by transcription regulation. MYC putative target genes [Zeller 2006, PMID 17093053]
- Interacts with: PKP4 (IP) [PMID 16169070]; APP (Y2H) [PMID 17145710]; YWHAZ [PMID 15161933]; DCTN1 (IP) [PMID 16169070]; XRCC6 (IP) [PMID 16169070]; ARL4D (IP) [PMID 16169070]